A logical model


Species
- TCR: levels 0-1; fixed. Reviews: Davis, Trends In Immunology, 2011 (doi:10.1016/j.it.2010.11.003): Lck is constitutively active, and it is recruited to TCR complex upon stimulation. apers: Herndon, Journal of Immunology, 2001 (doi:10.4049/jimmunol.166.9.5654): LAT-SLP-76 regulate NFkB activation in response to TCR/CD28. - In Jurkat cell line.
- CD28: levels 0-1; fixed. HGNC:1653 Reviews: Schulze-Luehrmann, Immunity, 2006 (doi:10.1016/j.immuni.2006.10.010): TCR signaling to NFkB. Miller, Immunological Research, 2009 (doi:10.1007/s12026-009-8097-6): Review on CD28. It mediates PKCtheta recruitment to the immunological synapse. Riha, Self/nonself, 2010 (doi:10.4161/self.1.3.12968): CD28 co-signaling. Isakov, Frontiers In Immunology, 2012 (doi:10.3389/fimmu.2012.00273): Signals from CD28 to PKC theta. Chen, Nature Reviews. Immunology, 2013 (doi:10.1038/nri3405): Co-signaling receptors. Papers: Salojin, Journal of Immunology, 1999 (PMID: 10395678): TCR and CD28 a
- TLR5: levels 0-1; fixed. HGNC:11851 Reviews: Kawai, Cell Death and Differentiation, 2006 (doi:10.1038/sj.cdd.4401850) Troutman, Cell Cycle, 2012 (doi:10.4161/cc.21572) MacLeod, Science Signaling, 2007 (doi:10.1126/stke.4022007pe48) - In T cells Papers: Bradao, Gut Microbes, 2015 (doi:10.1080/19490976.2015.1034417) - In primary small intestinal epithelial cells
- CD4: levels 0-1. HGNC:1678 Papers: Holdorf, Nature Immunology, 2002 (10.1038/ni761): CD4 and CD28 recruit an stabilize Lck at the immunological synapse. - In Jurkat T cells, DO11.10 T cells and 3.L2 T cells. Li, Nature Immunology, 2004 (10.1038/ni1095): CD4 accumulates Lck at the Immunological Synapse. - In transfected (Lck-GFP) 5C.C7 T cell blasts.
- PTPRC: symbol CD45; levels 0-1. HGNC:9666 Schoenborn, Scien Signaling, 2011 (10.1126/scisignal.2001893): LCK regulation by CD45 and CSK. In Jurkat T cell line E6-1, JCaM1, J45, P116 and J14 T cell lines.
- CD6: levels 0-1. HGNC:1691 Papers: Hassan, European Journal of Immunology, 2004 (doi:10.1002/eji.200424856): CD6 in T cell activation. Hassan, Journal of Cellular Biology, 2006 (doi:10.1128/MCB.00688-06): CD6 costimulation requires SLP-76. - In Jurkat and Human primary T cells. Roncagalli, Nature Immunology, 2014 (doi:10.1038/ni.2843): Proteomics of ZAP70. - In murine primary CD4 T cells. Breuning, Molecular and Cellular Biology, 2017, (doi: 10.1128/MCB.00071-17): CD6-GADS-SLP76. - In human primary CD4 T cells and Jurkat T cell line.
- MyD88: levels 0-1. HGNC:7562 Reviews: Kawai, Cell Death and Differentiation, 2006 (doi:10.1038/sj.cdd.4401850) Troutman, Cell Cycle, 2012 (doi:10.4161/cc.21572) Chattopadhyay, Cytokine & growth factor reviews, 2014 (doi:10.1016/j.cytogfr.2014.06.002) Papers: Choi, Journal of Biologica Chemistry, 2010 (doi:10.1074/jbc.M110.158394) - In mouse primary epithelial cells George, Journal of Biological Chemistry, 2011 (doi:10.1074/jbc.M110.159996) - In Human embryonic kidney (HEK) 293 cells. Bradao, Gut Microbes, 2015 (doi:10.1080/19490976.2015.1034417) - In primary small intestinal epithelial cells
- TRIF1: symbol TICAM1; levels 0-1. HGNC:18348 Reviews: MacLeod, Science Signaling, 2007 (doi:10.1126/stke.4022007pe48) - In T cells Troutman, Cell Cycle, 2012 (doi:10.4161/cc.21572) Papers: Choi, Journal of Biologica Chemistry, 2010 (doi:10.1074/jbc.M110.158394) - In mouse primary epithelial cells Bradao, Gut Microbes, 2015 (doi:10.1080/19490976.2015.1034417) - In primary small intestinal epithelial cells
- TRAF6: levels 0-1. HGNC:12036 Reviews: Kawai, Cell Death and Differentiation, 2006 (doi:10.1038/sj.cdd.4401850) Troutman, Cell Cycle, 2012 (doi:10.4161/cc.21572) Ajibade, Trends in Immunology, 2013 (doi:10.1016/j.it.2013.03.007) Chattopadhyay, Cytokine & growth factor reviews, 2014 (doi:10.1016/j.cytogfr.2014.06.002) Papers: Gohda, Journal of Immunology, 2004 (doi:10.4049/jimmunol.173.5.2913) - In mouse macrophages Muroi, Journal of leucocyte biology, 2008 (doi:10.1189/jlb.0907629) - human embryonic kidney (HEK)293 cell line
- TCR with phosphorylated ITAMs: symbol TCRp; levels 0-1. Reviews: Kane, Current Opinion in Immunology (doi:10.1016/S0952-7915(00)00083-2): TCR signaling review. Huang, Journal Of Biological Chemistry, 2004 (doi:10.1074/jbc.R400012200): Review on TCR signaling. Smith-Garvin, Annual Review of Immunology, 2009 (doi:10.1146/annurev.immunol.021908.132706): TCR signaling and activation. Papers: Salojin, Journal of Immunology, 1999 (PMID: 10395678): TCR and CD28 are coupled through Zap70 to the activation of Vav-Rac1-p38 pathway. - In Lck-negative JCaM1.6 cells, the human Jurkat cell line E6.1, P116 ZAP-70-deficient cell line (a variant of the Jurkat E6.1
- CD28 with phosphorylated ITAMs: symbol CD28p; levels 0-1. Reviews: Schulze-Luehrmann, Immunity, 2006 (doi:10.1016/j.immuni.2006.10.010): TCR signaling to NFkB. Miller, Immunological Research, 2009 (doi:10.1007/s12026-009-8097-6): Review on CD28. It mediates PKCtheta recruitment to the immunological synapse. Riha, Self/nonself, 2010 (doi:10.4161/self.1.3.12968): CD28 co-signaling. Isakov, Frontiers In Immunology, 2012 (doi:10.3389/fimmu.2012.00273): Signals from CD28 to PKC theta. Chen, Nature Reviews. Immunology, 2013 (doi:10.1038/nri3405): Co-signaling receptors. Papers: Kim, Journal of Biological Chemistry, 1998 (doi:10.1074/jbc.273.1.296): Grb2 in
- CD6p: levels 0-1. HGNC:1691 Papers: Hassan, European Journal of Immunology, 2004 (doi:10.1002/eji.200424856): CD6 in T cell activation. Hassan, Journal of Cellular Biology, 2006 (doi:10.1128/MCB.00688-06): CD6 costimulation requires SLP-76. - In Jurkat and Human primary T cells. Roncagalli, Nature Immunology, 2014 (doi:10.1038/ni.2843): Proteomics of ZAP70. - In murine primary CD4 T cells. Breuning, Molecular and Cellular Biology, 2017, (doi: 10.1128/MCB.00071-17): CD6-GADS-SLP76. - In human primary CD4 T cells and Jurkat T cell line.
- LCKr: levels 0-1. HGNC:6524 Reviews: Huang, Journal Of Biological Chemistry, 2004 (10.1074/jbc.R400012200): T Cell eceptor complexes. Salmond, Immunological Reviews, 2009 (10.1111/j.1600-065X.2008.00745.x): LCK and FYN function in TCR signaling to activate T Cells. Davis, Trends In Immunology, 2011 (doi:10.1016/j.it.2010.11.003): Lck is constitutively active, and it is recruited to TCR complex upon stimulation. Palacios, Oncogene, 2004 (doi:10.1038/sj.onc.1208074): Fyn and Lck regulation and functions. Papers: Schoenborn, ScienSignaling, 2011 (10.1126/scisignal.2001893): LCK regulation by CD45 and CSK. - In Jur
- LCK1: symbol LCK; levels 0-1. HGNC:6524 Reviews: Kane, Current Opinion in Immunology, 2000 (doi:10.1016/S0952-7915(00)00083-2): TCR signaling review. Huang, Journal Of Biological Chemistry, 2004 (doi:10.1074/jbc.R400012200): T Cell eceptor complexes. Salmond, Immunological Reviews, 2009 (doi:10.1111/j.1600-065X.2008.00745.x): LCK and FYN function in TCR signaling to activate T Cells. Smith-Garvin, Annual Review of Immunology, 2009 (doi:10.1146/annurev.immunol.021908.132706): TCR signaling and activation. Wang, Cold Spring Harbor Perspectives in Biology, 2010 (10.1101/cshperspect.a002279): ZAP70 structure and functions. Dav
- FYN: levels 0-1. HGNC:4037 Reviews: Palacios, Oncogene, 2004 (doi:10.1038/sj.onc.1208074): Fyn and Lck regulation and functions. Lovatt, Molecular and Cellular Biology, 2006 (doi:10.1128/MCB.00168-06): Lck regulates threshold and Lck and Fyn regulate magnitud in TCR signaling. Solheim, The Journal of Biological Chemistry, 2008 (doi:10.1074/jbc.M705215200): PAG is phosphorylated by FYN which recruits CSK to the Immunological synapse. Smith-Garvin, Annual Review of Immunology, 2009 (doi:10.1146/annurev.immunol.021908.132706): TCR signaling and activation. Salmond, Immunological Reviews, 2009 (doi:10.1111/j.1600-
- ABL1: levels 0-1. HGNC:76 Reviews: Wang, Current Biology, 2004 (doi:10.1016/j.cub.2004.07.012): Review on Abl. Gu, Immunological Reviews, 2009 (doi:10.1111/j.1600-065X.2008.00751.x): Review on Abl. Papers: Zipfel, Current Biology, 2004 (doi:10.1016/j.cub.2004.07.021): Abl phosphorylates ZAP70. - In murine splenic T cells and Jurkat T cells. Huang, BLOOD, 2008 (doi:10.1182/blood-2007-10-118232): Abl role in actin remodeling. - In Jurkat T cells and mouse primary CD4 T cells.
- ZAP70: levels 0-1. HGNC:12858 Reviews: Kane, Current Opinion in Immunology, 2000 (doi:10.1016/S0952-7915(00)00083-2): TCR signaling review. August, The Journal Of Biochemistry And Celullar Biology, 2002 (doi:10.1016/S1357-2725(02)00068-7): Lck phosphorylates and activates ZAP70, Itk and Rlk. Zap70 phosphorylates LAT and SLP76. Itk and Rlk phosphorylate PLCg. Saito, Immunological Reviews, 2003 (PMID:12670402): Negatve feedback of T cell activation. Huang, Journal of Biological Chemistry, 2004 (doi:10.1074/jbc.R400012200): Review on TCR signaling. Smith-Garvin, Annual Review of Immunology, 2009 (doi:10.1146/annure
- LAT: levels 0-1. HGNC:18874 Reviews: Leo, Current Opinion In Immunology, 2002 (doi:10.1172/JCI200214942): Grb2-Sos complex is recruited to phosphorylated LAT. Huang, Journal Of Biological Chemistry, 2004 (doi:10.1074/jbc.R400012200): Review on TCR signaling. Smith-Garvin, Annual Review of Immunology, 2009 (doi:10.1146/annurev.immunol.021908.132706): TCR signaling and activation. Readinger, Immunological Reviews, 2009 (doi:10.1111/j.1600-065X.2008.00757.x): Review on Tec kinases. Brownlie, Nature Reviews. Immunology, 2013 (doi:10.1038/nri3403): Review on TCR signaling. Bartelt, Wiley interdisciplinary reviews.
- SLP-76: symbol LCP2; levels 0-1. HGNC:6529 Reviews: Schaefer, Current Opinion In Immunology, 2000 (doi:10.1016/S0952-7915(00)00088-1): ZAP70 mediates SLP76 phosphorylation. Leo, Current Opinion In Immunology, 2002 (doi:10.1172/JCI200214942): LCP2 (SLP76) is recruited to LAT through GADS(GRAP2), where it is phosphorylated. Huang, Journal Of Biological Chemistry, 2004 (doi:10.1074/jbc.R400012200): Review on TCR signaling. Qi, Science's STKE : signal transduction knowledge environment, 2007 (doi:10.1126/stke.3962007pe39): On SLP-76 - ITK interaction. Felices, Advances In Immunology, 2007 (doi:10.1016/S0065-2776(06)93004-1): Itk
- PIK3CD, P110: symbol PI3K; levels 0-1. HGNC:8975 Reviews: Vanhaesebroeck, the Biochemical Journal, 2000 (doi:10.1042/0264-6021:3460561): PI3K, PDK, and Akt activation. Bauer, Molecular Immunology, 2002 (doi:10.1016/S0161-5890(02)00011-1): PKC and Akt are partners in TCR/CD28 signaling. Okkenhaug, Biochemical Society Transactions, 2004: PI3K role in T cell activation. Huang, Journal Of Biological Chemistry, 2004 (doi:10.1074/jbc.R400012200): Review on TCR signaling. Schulze-Luehrmann, Immunity, 2006 (doi:10.1016/j.immuni.2006.10.010): TCR signaling to NFkB. Saibil, Current Opinion in Immunology, 2007 (doi:10.1016/j.coi.2007.08.005):
- BCAP: symbol PIK3AP1; levels 0-1. HGNC:30034 Troutman, Cell Cycle, 2012 (doi:10.4161/cc.21572)
- IRAK4: levels 0-1. HGNC:17967 Reviews: Kawai, Cell Death and Differentiation, 2006 (doi:10.1038/sj.cdd.4401850) Chattopadhyay, Cytokine & growth factor reviews, 2014 (doi:10.1016/j.cytogfr.2014.06.002) Troutman, Cell Cycle, 2012 (doi:10.4161/cc.21572) Papers: George, Journal of Biological Chemistry, 2011 (doi:10.1074/jbc.M110.159996) - In Human embryonic kidney (HEK) 293 cells.
- IRAK1: levels 0-1. Reviews: Kawai, Cell Death and Differentiation, 2006 (doi:10.1038/sj.cdd.4401850) Troutman, Cell Cycle, 2012 (doi:10.4161/cc.21572) Chattopadhyay, Cytokine & growth factor reviews, 2014 (doi:10.1016/j.cytogfr.2014.06.002) Papers: Muroi, Journal of leucocyte biology, 2008 (doi:10.1189/jlb.0907629) - human embryonic kidney (HEK)293 cell line George, Journal of Biological Chemistry, 2011 (doi:10.1074/jbc.M110.159996) - In Human embryonic kidney (HEK) 293 cells.
- CSK: levels 0-1. HGNC:2444 Reviews: Torgersen, The Journal of Biological Chemistry, 2001 (10.1074/jbc.C100014200): PAG regulates CSK during TCR signaling. Davidson, Mollecular And Cellular Biology, 2003 (10.1128/MCB.23.6.2017): PAG interacts with Csk to inhibit Lck activation. TCR ligation induces the disociation of PAG-Csk interaction and promotes T cell activation. Huang, Journal Of Biological Chemistry, 2004 (10.1074/jbc.R400012200): Review on TCR signaling. Salmond, Immunological Reviews, 2009 (10.1111/j.1600-065X.2008.00745.x): LCK and FYN function in TCR signaling to activate T Cells. Schoenborn, Sciensi
- DAG: levels 0-1. Reviews: Kim, Experimental and Molecular Medicine, 2000 (doi:10.1038/emm.2000.18): PLCg mechanism of action. Leo, Current Opinion In Immunology, 2002 (doi:10.1172/JCI200214942): DAG is necessary for PKCth(PRKCQ) activation. Saibil, Current Opinion in Immunology, 2007 (doi:10.1016/j.coi.2007.08.005): Anergy and Cell Cycle. Smith-Garvin, Annual Review of Immunology, 2009 (doi:10.1146/annurev.immunol.021908.132706): TCR signaling and activation. Stone, Genes and Cancer, 2011 (doi:10.1177/1947601911408082): RASGRP1 activation. Brownlie, Nature Reviews. Immunology, 2013 (doi:10.1038/nri3403): Revie
- DGKz and DGKa: symbol DGKZ; levels 0-1. HGNC:2857 HGNC:2849 Reviews: Saibil, Current Opinion in Immunology, 2007 (doi:10.1016/j.coi.2007.08.005): Anergy and Cell Cycle. Stone, Genes and Cancer, 2011 (doi:10.1177/1947601911408082): RASGRP1 activation. Riese, Frontiers in Cell and Developmental Biology, 2016 (doi:10.3389/fcell.2016.00108): DGKs Krishna, Frontiers in Immunology, 2013 (doi:10.3389/fimmu.2013.00178): DGKs
- Glk: symbol MAP4K3; levels 0-1. HGNC:6865 Reviews: Isakov, Frontiers In Immunology, 2012 (doi:10.3389/fimmu.2012.00273): Signals from CD28 to PKC theta. Chuang, Advances in Immunology, 2015 (doi:10.1016/bs.ai.2015.09.006): MAP4Ks in Immunity. Papers: Chuang, Nature Immunology, 2011 (doi:10.1038/ni.2121): GLK activates PKC theta (pThr538) directly to induce NFkB activation. - In Jurkat T cells.
- PRKCQ: symbol PKCtheta; levels 0-1. HGNC:9410 Reviews: Coudronniere, PNAS, 2000 (doi:10.1073/pnas.060028097): TCR/CD28 activate NFkB through PKC theta Isakov, Annual Reviews. Immunology, 2002 (doi:10.1146/annurev.immunol.20.120701.074321): PKC theta in TCR/CD28 signaling. Huang, Journal Of Biological Chemistry, 2004 (doi:10.1074/jbc.R400012200): Review on TCR signaling. Schulze-Luehrmann, Immunity, 2006 (doi:10.1016/j.immuni.2006.10.010): TCR signaling to NFkB. Miller, Immunological Research, 2009 (doi:10.1007/s12026-009-8097-6): CD28 mediates PKCth recruitment to the immunological synapse. Smith-Garvin, Annual Review of Immunol
- GAB2: levels 0-1. HGNC:14458 Reviews: Saito, Immunological Reviews, 2003 (PMID:12670402): Negatve feedback of T cell activation. Bartelt, Wiley interdisciplinary reviews. Systems biology and medicine, 2013 (doi:10.1002/wsbm.1194): LAT integrate signals from TCR. Papers: Yamasaki, Journal of Biological Chemistry, 2001 (doi:10.1074/jbc.M105384200): GAB2 recruitment and activation. - In T cell lines: 21-1-8, Jurkat and 2B4. Yamasaki, Mollecular And Cellular Biology, 2003 (doi:10.1128/MCB.23.7.2515): GAB2 interacts with GRAP2 and GRB2 for inhibiting TCR signals. - Jurkat T, Jurkat J.EcoR cells, LAT-deficient Jurkat
- GADS: symbol GRAP2; levels 0-1. HGNC:4563 Reviews: Leo, Current Opinion In Immunology, 2002 (doi:10.1172/JCI200214942): LCP2(SLP76) is recruited to LAT through GADS(GRAP2), where it is phosphorylated. Smith-Garvin, Annual Review of Immunology, 2009 (doi:10.1146/annurev.immunol.021908.132706): TCR signaling and activation. Bartelt, Wiley interdisciplinary reviews. Systems biology and medicine, 2013 (doi:10.1002/wsbm.1194): LAT integrate signals from TCR. Roncagalli, Nature Immunology, 2014 (10.1038/ni.2843): GADS interacts constitutively with SLP76. Malissen, Nature Immunology, 2014 (doi:10.1038/ni.2959): LAT signalosome duri
- RASA1: levels 0-1. RASA1, GAP
- VAV1: levels 0-1. HGNC:12657 Reviews: Leo, Current Opinion In Immunology, 2002 (doi:10.1172/JCI200214942): Grb2-Sos complex is recruited to phosphorylated LAT. Tybulewicz, Current Opinion in Immunology, 2005 (doi:10.1016/j.coi.2005.04.003): Review on VAV proteins. Smith-Garvin, Annual Review of Immunology, 2009 (doi:10.1146/annurev.immunol.021908.132706): TCR signaling and activation. Riha, Self/nonself, 2010 (doi:10.4161/self.1.3.12968): CD28 co-signaling. Kannan, The International Journal of Biochemistry and Cell Biology, 2012 (doi:10.1016/j.biocel.2012.08.023): TCR signaling review. Brownlie, Nature Reviews.
- VAV2: levels 0-1. HGNC:12658 Papers: Tartare-Deckert, Journal of Biological Chemistry, 2001 (doi:10.1074/jbc.M010588200): Vav2 and Vav1 activate c-Fos Serum Response Element. - In Simian virus 40 T antigen-transfected human leukemic Jurkat T cells (Jurkat-TAg) and Jurkat clone JE6.1. Charvet, The Journal of Biological Chemistry, 2002 (doi:10.1074/jbc.M111627200): VAV1 and VAV2 mediate SRF activation and c-FOS expresion through RAC1/CDC42 pathways. - In Jurkat T cells (clone JE6.1), and simian virus 40 T antigen-transfected human leukemic Jurkat T cells (Jurkat-TAg). Foucault, BLOOD,2005 (doi:10.1182/blood-2003-
- ASH: symbol GRB2; levels 0-1. HGNC:4566 Reviews: Zhang, The Journal of Biological Chemistry, 2000 (doi:10.1074/jbc.M000404200): GRB2, GADS y PLC gamma 1 are recruited to phosphorylated LAT. Leo, Current Opinion In Immunology, 2002 (doi:10.1172/JCI200214942): Grb2-Sos complex is recruited to phosphorylated LAT. Smith-Garvin, Annual Review of Immunology, 2009 (doi:10.1146/annurev.immunol.021908.132706): TCR signaling and activation. Riha, Self/nonself, 2010 (doi:10.4161/self.1.3.12968): CD28 co-signaling. Bartelt, Wiley interdisciplinary reviews. Systems biology and medicine, 2013 (doi:10.1002/wsbm.1194): LAT integrate signa
- SOS1: symbol SOS; levels 0-1. HGNC:11187 Reviews: Leo, Current Opinion In Immunology, 2002 (doi:10.1172/JCI200214942): Grb2-Sos complex is recruited to phosphorylated LAT. Smith-Garvin, Annual Review of Immunology, 2009 (doi:10.1146/annurev.immunol.021908.132706): TCR signaling and activation. Riha, Self/nonself, 2010 (doi:10.4161/self.1.3.12968): CD28 co-signaling. Bartelt, Wiley interdisciplinary reviews. Systems biology and medicine, 2013 (doi:10.1002/wsbm.1194): LAT integrate signals from TCR. Jun, Frontiers in Immunology, 2013 (doi:10.3389/fimmu.2013.002399): Regulation of Ras activation. Bagalopalan, Journal of Biolo
- GSK3b: levels 0-1. HGNC:4617 Reviews: Smith-Garvin, Annual Review of Immunology, 2009 (doi:10.1146/annurev.immunol.021908.132706): TCR signaling and activation. Riha, Self/nonself, 2010 (doi:10.4161/self.1.3.12968): CD28 co-signaling. Hemmings, Cold Spring Harbor Perspectives in Biology, 2012 (doi:10.1101/cshperspect.a011189): PI3K pathway. Newton, Frontiers in Immunology, 2012 (doi:10.3389/fimmu.2012.00151): PTEN in T cells. Okkenhaug, Annual Reviews. Immunology, 2013 (doi:10.1146/annurev-immunol-032712-095946): Signaling by PI3K. Hermida, Advances in Biological Regulation, 2017 (doi:10.1016/j.jbior.2017.06.003
- HPK1: symbol MAP4K1; levels 0-1. HGNC:6863 Reviews: Chuang, Advances in Immunology, 2015 (doi:10.1016/bs.ai.2015.09.006): MAP4Ks in Immunity.
- GADD45A: levels 0-1. HGNC:4095 Reviews: Rudd, Nature Immunoogy, 2005 (doi:10.1038/ni0405-368): Pathways of P38a activation in T cells. Papers: Salvador, Nature Immunology, 2005 (doi:10.1038/ni1176): P38 pathway mediated by ZAP70. - In murine CD4 and CD8 T cells.
- NEMO, IKKG: symbol IKBKG; levels 0-1. HGNC:5961 Reviews: Schulze-Luehrmann, Immunity, 2006 (doi:10.1016/j.immuni.2006.10.010): TCR signaling to NFkB. Smith-Garvin, Annual Review of Immunology, 2009 (doi:10.1146/annurev.immunol.021908.132706): TCR signaling and activation. Riha, Self/nonself, 2010 (doi:10.4161/self.1.3.12968): CD28 co-signaling. Blonska, Cell Research, 2011 (doi:10.1038/cr.2010.182): NFkB activation by CARMA. Kannan, The International Journal of Biochemistry and Cell Biology, 2012 (doi:10.1016/j.biocel.2012.08.023): TCR signaling review.
- IKBa: symbol NFKBIA; levels 0-1. HGNC:7797 Reviews: Isakov, Annual Reviews. Immunology, 2002 (doi:10.1146/annurev.immunol.20.120701.074321): PKC theta in TCR/CD28 signaling. Schulze-Luehrmann, Immunity, 2006 (doi:10.1016/j.immuni.2006.10.010): TCR signaling to NFkB. Smith-Garvin, Annual Review of Immunology, 2009 (doi:10.1146/annurev.immunol.021908.132706): TCR signaling and activation. Riha, Self/nonself, 2010 (doi:10.4161/self.1.3.12968): CD28 co-signaling. Papers: Bauer, The Journal of Biological Chemistry, 2001 (doi:10.1074/jbc.M103098200): Akt and PKCtheta activation of NFkB. - In transfected Jurkat T cells.
- CHUK_IKBKB: symbol IKBKB; levels 0-1. HGNC:5960 HGNC:1974 Reviews: Isakov, Annual Reviews. Immunology, 2002 (doi:10.1146/annurev.immunol.20.120701.074321): PKC theta in TCR/CD28 signaling. Schulze-Luehrmann, Immunity, 2006 (doi:10.1016/j.immuni.2006.10.010): TCR signaling to NFkB. Smith-Garvin, Annual Review of Immunology, 2009 (doi:10.1146/annurev.immunol.021908.132706): TCR signaling and activation. Riha, Self/nonself, 2010 (doi:10.4161/self.1.3.12968): CD28 co-signaling. Indirect. Blonska, Cell Research, 2011 (doi:10.1038/cr.2010.182): NFkB activation by CARMA. Lupino, The Journal Immunology, 2012 (doi:10.4049/jimmunol.1102938)
- MAPK8/9, JNK1/2: symbol JNK; levels 0-1. HGNC:20184 HGNC:6886 Reviews: Rincón, Oncogene, 2001 (doi: 10.1038/sj.onc.1204382): MAP kinases in T cell activation. Dong, Annual Review of Immunology, 2002 (doi:10.1146/annurev.immunol.20.091301.131133): MAP kinases in immune response. Cuenda, The International Journal of Biochemistry and Cell Biology, 2002 (PMID:10785355): MKK4 activates JNK. Symons, TRENDs in Immunology, 2006 (doi:10.1016/j.it.2005.11.007): MLK3 promotes JNK activation in Jurka T cells. Riha, Self/nonself, 2010 (doi:10.4161/self.1.3.12968): CD28 co-signaling. Indirect. Meng, Protein and Cell, 2011 (doi:10.1007/s13238-011-1
- ERK1/2, MAPK1/3: symbol ERK; levels 0-1. HGNC:6877 HGNC:6871 Reviews: Kane, Current Opinion in Immunology, 2000 (doi:10.1016/S0952-7915(00)00083-2): TCR signaling review. Rincón, Oncogene, 2001 (doi: 10.1038/sj.onc.1204382): MAP kinases in T cell activation. Dong, Annual Review of Immunology, 2002 (doi:10.1146/annurev.immunol.20.091301.131133): MAP kinases in immune response. Isakov, Annual Reviews. Immunology, 2002 (doi:10.1146/annurev.immunol.20.120701.074321): PKC theta in TCR/CD28 signaling. Tybulewicz, Current Opinion in Immunology, 2005 (doi:10.1016/j.coi.2005.04.003): Review on VAV proteins. Indirect role in ERK activation. Sy
- P38a: levels 0-1. HGNC:6876 Reviews: Kane, Current Opinion in Immunology, 2000 (doi:10.1016/S0952-7915(00)00083-2): TCR signaling review. Dong, Annual Review of Immunology, 2002 (doi:10.1146/annurev.immunol.20.091301.131133): MAP kinases in immune response. Rudd, Nature Immunoogy, 2005 (doi:10.1038/ni0405-368): Pathways of P38a activation in T cells. Symons, TRENDs in Immunology, 2006 (10.1016/j.it.2005.11.007): MLK3 promotes JNK activation in Jurka T cells. Papers: Salojin, Journal of Immunology, 1999 (PMID: 10395678): TCR and CD28 are coupled through Zap70 to the activation of Vav-Rac1-p38 pathway. - In Lck-n
- IP3: levels 0-1. Reviews: Kim, Experimental and Molecular Medicine, 2000 (doi:10.1038/emm.2000.18): PLCg mechanism of action. Smith-Garvin, Annual Review of Immunology, 2009 (doi:10.1146/annurev.immunol.021908.132706): TCR signaling and activation. Bartelt, Wiley interdisciplinary reviews. Systems biology and medicine, 2013 (doi:10.1002/wsbm.1194): LAT integrate signals from TCR.
- LIK: symbol ITK; levels 0-1. HGNC:6171 Reviews: Schaeffer, Current Opinion In Immunology, 2000 (doi:10.1016/S0952-7915(00)00088-1): Lck phosphorylates Itk and Rlk, and they phosphorylate and activates PLCg. Itk requires PIP3. ZAP70 indirectly mediates Itk phosphorylation. Rlk phosphorylates SLP76. Kane, Current Opinion in Immunology, 2000 (doi:10.1016/S0952-7915(00)00083-2): TCR signaling review. August, International Journal of Biochemistry, 2002 (doi:10.1016/S1357-2725(02)00068-7): Lck phosphorylates and activates ZAP70, Itk and Rlk. Zap70 phosphorylates LAT and SLP76. Itk and Rlk phosphorylate PLCg. Okkenhaug, Biochemi
- Malt1: levels 0-1. Reviews: Schulze-Luehrmann, Immunity, 2006 (doi:10.1016/j.immuni.2006.10.010): TCR signaling to NFkB. Smith-Garvin, Annual Review of Immunology, 2009 (doi:10.1146/annurev.immunol.021908.132706): TCR signaling and activation. Riha, Self/nonself, 2010 (doi:10.4161/self.1.3.12968): CD28 co-signaling. Blonska, Cell Research, 2011 (doi:10.1038/cr.2010.182): NFkB activation by CARMA.
- MAP2K1/2: symbol MAP2K1; levels 0-1. HGNC:6840 HGNC:6842 Reviews: Dong, Annual Review of Immunology, 2002 (doi:10.1146/annurev.immunol.20.091301.131133): MAP kinases in immune response. Smith-Garvin, Annual Review of Immunology, 2009 (doi:10.1146/annurev.immunol.021908.132706): TCR signaling and activation. Meng, Protein and Cell, 2011 (doi:10.1007/s13238-011-1113-3):Review of cJun. Papers: Appleman, Journal of Immunology, 2002, (doi:10.4049/jimmunol.168.6.2729): CD28 and TCR signals mediate PI3K activation and Cell Cycle progression. - In human primary T cells. Charvet, The Journal of Biological Chemistry, 2002 (doi:10.1074/jbc.
- MEKK1: symbol MAP3K1; levels 0-1. HGNC:6848 Reviews: Symons, TRENDs in Immunology, 2006 (10.1016/j.it.2005.11.007): MLK3 promotes JNK activation in Jurka T cells. Chuang, Advances in Immunology, 2015 (doi:10.1016/bs.ai.2015.09.006): MAP4Ks in Immunity.
- MEK4, MKK4, JNKK1: symbol MAP2K4; levels 0-1. HGNC:6844 Reviews: Dong, Annual Review of Immunology, 2002 (doi:10.1146/annurev.immunol.20.091301.131133): MAP kinases in immune response. Cuenda, The International Journal of Biochemistry and Cell Biology, 2002 (PMID:10785355): MKK4 activates JNK. Symons, TRENDs in Immunology, 2006 (10.1016/j.it.2005.11.007): MLK3 promotes JNK activation in Jurka T cells. Meng, Protein and Cell, 2011 (doi:10.1007/s13238-011-1113-3):Review of cJun. Chuang, Advances in Immunology, 2015 (doi:10.1016/bs.ai.2015.09.006): MAP4Ks in Immunity.
- MEKK11 or MLK3: symbol MAP3K11; levels 0-1. HGNC:6850 Reviews: Symons, TRENDs in Immunology, 2006 (10.1016/j.it.2005.11.007): MLK3 promotes JNK activation in Jurka T cells. Chuang, Advances in Immunology, 2015 (doi:10.1016/bs.ai.2015.09.006): MAP4Ks in Immunity.
- PDK1: symbol PDPK1; levels 0-1. HGNC:8816 Reviews: Vanhaesebroeck, the Biochemical Journal, 2000 (doi:10.1042/0264-6021:3460561): PI3K, PDK, and Akt activation. Bauer, Molecular Immunology, 2002 (doi:10.1016/S0161-5890(02)00011-1): PKC and Akt are partners in TCR/CD28 signaling. Schulze-Luehrmann, Immunity, 2006 (doi:10.1016/j.immuni.2006.10.010): TCR signaling to NFkB. Saibil, Current Opinion in Immunology, 2007 (doi:10.1016/j.coi.2007.08.005): Anergy and Cell Cycle. Buckler, Immunological Reviews, 2008 (doi:10.1111/j.1600-065X.2008.00650.x): Regulation of T cell responses by PTEN. Takada, Nature Reviews. Immunology, 2009 (
- p85a: symbol PIK3R1; levels 0-1. HGNC:8979 Reviews: Samstag, Advances in Enzime Regulation, 2005 (doi:10.1016/j.advenzreg.2005.02.005): PI3K activation by TCR and CD28. Schulze-Luehrmann, Immunity, 2006 (doi:10.1016/j.immuni.2006.10.010): TCR signaling to NFkB. Riha, Self/nonself, 2010 (doi:10.4161/self.1.3.12968): CD28 co-signaling. Kannan, The International Journal of Biochemistry and Cell Biology, 2012 (doi:10.1016/j.biocel.2012.08.023): TCR signaling review. Isakov, Frontiers In Immunology, 2012 (doi:10.3389/fimmu.2012.00273): Signals from CD28 to PKC theta. Gamper, Frontiers in Immunology, 2012 (10.3389/fimmu.2012.00312)

This is  Rodríguez-Jorge2019 - Boolean model of combined TCR and TLR5 signaling for CD4 + T cell activation (SBML model, repository sybila/biodivine-boolean-models).



CD4+ T cells recognize antigens through their T cell receptors (TCRs); however, additional signals involving costimulatory receptors, for example, CD28, are required for proper T cell activation. Alternative costimulatory receptors have been proposed, including members of the Toll-like receptor (TLR) family, such as TLR5 and TLR2. To understand the molecular mechanism underlying a potential costimulatory role for TLR5, we generated detailed molecular maps and logical models for the TCR and TLR5 signaling pathways and a merged model for cross-interactions between the two pathways. Furthermore, we validated the resulting model by analyzing how T cells responded to the activation of these pathways alone or in combination, in terms of the activation of the transcriptional regulators CREB, AP-1 (c-Jun), and NF-κB (p65). Our merged model accurately predicted the experimental results, showing that the activation of TLR5 can play a similar role to that of CD28 activation with respect to AP-1, CREB, and NF-κB activation, thereby providing insights regarding the cross-regulation of these pathways in CD4+ T cells. (part 1 of 3)